MNXR120445: reaction in the MetaNetX namespace

Reaction: 8-O-methylfusarubinaldehyde + H(+) + O2 + NADPH = 8-O-methyl-5-hydroxy-fusarubinaldehyde + NADP(+) + H2O
Mass and charge balanced.
Compounds:
- 8-O-methylfusarubinaldehyde (MNXM163701; metacycM:CPD-18182), C16H16O5, charge 0, SMILES COC1=CC2=C(C(OC)=C1)C(O)=C(C=O)C(CC(C)=O)=C2
- H(+) (MNXM1; mnx:PROTON), H, charge 1, SMILES [H+]
- O2 (MNXM735438; chebi:15379), O2, charge 0, SMILES O=O
- NADPH (MNXM738702; chebi:57783), C21H26N7O17P3, charge -4, SMILES NC(=O)C1=CN([C@@H]2O[C@H](COP(=O)([O-])OP(=O)([O-])OC[C@H]3O[C@@H](N4C=NC5=C4N=CN=C5N)[C@H](OP(=O)([O-])[O-])[C@@H]3O)[C@@H](O)[C@H]2O)C=CC1
- 8-O-methyl-5-hydroxy-fusarubinaldehyde (MNXM164398; metacycM:CPD-18184), C16H16O6, charge 0, SMILES COC1=CC(OC)=C(O)C2=C1C(O)=C(C=O)C(CC(C)=O)=C2
- NADP(+) (MNXM5; chebi:58349), C21H25N7O17P3, charge -3, SMILES NC(=O)C1=CC=C[N+]([C@@H]2O[C@H](COP(=O)([O-])OP(=O)([O-])OC[C@H]3O[C@@H](N4C=NC5=C4N=CN=C5N)[C@H](OP(=O)([O-])[O-])[C@@H]3O)[C@@H](O)[C@H]2O)=C1
- H2O (WATER; mnx:WATER), H2O, charge 0, SMILES [H]O[H]
EC numbers: 1.14.13

The same reaction in each source database:
- MetaCyc RXN-16859: 8-O-methylfusarubinaldehyde + NADPH + H+ + dioxygen => 8-O-methyl-5-hydroxy-fusarubinaldehyde + NADP+ + H2O
- ModelSEED rxn47714: NADPH + O2 + H+ + 8-O-methylfusarubinaldehyde = H2O + NADP + 8-O-methyl-5-hydroxy-fusarubinaldehyde
